Organism: Homo sapiens
Type: enzyme
General function: Involved in transferase activity, transferring alkyl or aryl (other than methyl) groups
Domains: Prenyltransf (PF01255)

## Reactions
reaction R05556 (experimental data)

## Associated metabolites
Undecaprenyl diphosphate

## Gene Ontology
Function: transferase activity, transferring alkyl or aryl (other than methyl) groups; transferase activity; catalytic activity

Protein: Dehydrodolichyl diphosphate synthase (gene DHDDS, UniProt Q5T0A0, HMDBP09223, locus 1p36.11)